cfbl (ZFIN:ZDB-GENE-030131-2319)
Organism: Danio rerio
Type: Gene Ontology causal activity model

Annotated activities:
- cfbl acts causally upstream of or within response to bacterium [PMID 15829308]